Category: Patterned dystrophy of retinal pigment epithelium
Organism: Homo sapiens
Source: DisGeNet, disease

Members (3):
1. CTNNA1, MAPKAPK3, PRPH2